Reaction: 2,6-Dichloroindophenol + 4-Androstane-3,17-dione <-> Reduced 2,6-dichlorophenolindophenol + 1,4-Androstdiene-3,17-dione (SABIO-RK)

Rhodococcus erythropolis: 3-oxosteroid 1-dehydrogenase (EC 1.3.99.4), kstD2 (Q8RLT5). Source: 3-Keto-5alpha-steroid Delta(1)-dehydrogenase from Rhodococcus erythropolis SQ1 and its orthologue in Mycobacterium tuberculosis H37Rv are highly specific enzymes that function in cholesterol catabolism (PMID 18031290).
  2,6-Dichloroindophenol + 4-Androstane-3,17-dione => Reduced 2,6-dichlorophenolindophenol + 1,4-Androstdiene-3,17-dione; cofactor FAD; rate law Michaelis-Menten; recombinant; pH 7.4, 30 °C; Km(4-Androstane-3,17-dione) 5e-06 ± 1e-06 M, concentration(2,6-Dichloroindophenol) 8e-05 M